T cell activation
Atlas of Inflammation Resolution. Organism: Homo sapiens.

Steps:
1. LCK {phosphorylated} [tcell] => LCK [tcell] (catalysed by PTPRC [tcell]; PMID 10068674)
2. LCK [tcell] => LCK {phosphorylated} [tcell] (catalysed by CSK [tcell]; PMID 15489916)
3. MHC-antigen:Tcell receptor complex [tcell] => MHC-antigen:Tcell receptor complex [tcell] (catalysed by LCK {phosphorylated} [tcell]; PMID 15084594)
4. MHC-antigen:Tcell receptor complex:ZAP70 [tcell] => MHC-antigen:Tcell receptor complex:pZAP70 [tcell] (catalysed by LCK {phosphorylated} [tcell]; PMID 22862552)
5. LAT [tcell] => LAT {phosphorylated} [tcell] (catalysed by MHC-antigen:Tcell receptor complex:pZAP70 [tcell]; PMID 11752630)
6. NRAS:GDP [tcell] => NRAS:GTP [tcell] (catalysed by LAT:GRB2:SOS1:PLCG1:LCP2:GRAP2 [tcell]; PMID 10811803)
7. NRAS:GDP [tcell] => GDP [tcell] (catalysed by LAT:GRB2:SOS1:PLCG1:LCP2:GRAP2 [tcell]; PMID 10811803)
8. TCR-responsive genes [nucleus] => TCRRESPONSIVE GENES [nucleus] (transcription; catalysed by FOS:JUN [nucleus], NFAT (NFATC1, NFATC2, NFATC3, NFATC4, NFAT5) [nucleus], NFKB1 [nucleus]; PMID 32711944)
9. TCRRESPONSIVE GENES [nucleus] activates induce cytokines production [tcell] (PMID 32711944)
10. induce cytokines production [tcell] activates Cytokines (PMID 32711944)
11. Cytokines activates t cell response (PMID 32711944)
12. JUN [tcell] => JUN [nucleus] (transport; PMID 26815308)
13. Calcium:CALM2 [tcell] activates PPP3CA [tcell] (PMID 32711944)
14. PPP3CA [tcell] activates NFAT (NFATC1, NFATC2, NFATC3, NFATC4, NFAT5) [tcell] (PMID 32711944)
15. NFAT (NFATC1, NFATC2, NFATC3, NFATC4, NFAT5) [tcell] => NFAT (NFATC1, NFATC2, NFATC3, NFATC4, NFAT5) [nucleus] (transport; PMID 32711944)
16. Ca++ => Ca++ [tcell] (transport; catalysed by ORAI1 [tcell]; PMID 32711944)
17. Ca++ [tcell] activates ORAI1 [tcell] (PMID 32711944)
18. PIP2 [tcell] activates DAG [tcell] (PMID 32711944)
19. PIP2 [tcell] activates IP3 [tcell] (PMID 32711944)
20. IP3 [tcell] activates ITPR1 [endoplasmicreticulum] (PMID 32711944)
21. PRKCQ:DAG [tcell] activates IKK complex [tcell] (PMID 32711944)
22. NFKBIA:NFKB1 [tcell] activates NFKBIA {phosphorylated} [tcell] (catalysed by IKK complex [tcell]; PMID 32711944)
23. NFKBIA:NFKB1 [tcell] activates NFKB1 [tcell] (catalysed by IKK complex [tcell]; PMID 32711944)
24. NFKB1 [tcell] => NFKB1 [nucleus] (transport; PMID 32711944)
25. MHC-antigen complex:Tcell receptor complex [cytosol] activates MHC-antigen:Tcell receptor complex [tcell] (PMID 12614350, 26705086)
26. MHC-antigen:Tcell receptor complex:ZAP70 [cytosol] activates MHC-antigen:Tcell receptor complex:ZAP70 [tcell] (PMID 8520027, 9850860)
27. LAT:GRB2:SOS1:PLCG1:LCP2:GRAP2 [cytosol] activates LAT:GRB2:SOS1:PLCG1:LCP2:GRAP2 [tcell] (PMID 11048639, 11607830)
28. NRAS:GTP:RAF1 [cytosol] activates NRAS:GTP:RAF1 [tcell] (PMID 23205323)
29. NRAS:GTP:RAF1 [tcell] activates MAP2K1 [tcell] (PMID 26815308)
30. MAP2K1 [tcell] activates MAPK2 [tcell] (PMID 26815308)
31. MAPK2 [tcell] => MAPK2 [nucleus] (transport; PMID 26815308)
32. MAPK2 [nucleus] activates FOS:JUN [nucleus] (PMID 26815308)

Genes: NFKB1, TRA, TRB, CD3D, CD3E, CD3G, CD247, CD4, LCK, CSK, ZAP70, LAT, GRAP2, SOS1, PLCG1, LCP2, GRB2, RAF1, NRAS, MAP2K1, MAPK1, FOS, JUN, NFATC1, NFATC2, NFATC3, NFATC4, NFAT5, PPP3CA, CALM2, ORAI1, ITPR1, PRKCQ, NFKBIA, CHUK, IKBKB, IKBKG

Small molecules and drugs: GTP, GDP, Ca++, IP3, PIP2, DAG

Outcomes and processes: t cell response, induce cytokines production